A glycan

## Properties
* Mass: 708.5
* Composition: (GalA)3 (Glc)1

The glycan described above: (GalA)3 (Glc)1
KEGG glycan G08378

## Cross-references
* CCSD
* :
* 39267
